Reaction: pyridoxal 5'-phosphate + NH4(+) + H2O2 = pyridoxamine 5'-phosphate + O2 + H2O
Mass and charge balanced.
Compounds:
- pyridoxal 5'-phosphate (MNXM161; chebi:597326), C8H8NO6P, charge -2, SMILES CC1=C(O)C(C=O)=C(COP(=O)([O-])[O-])C=N1
- NH4(+) (MNXM729302; chebi:28938), H4N, charge 1, SMILES [H][N+]([H])([H])[H]
- H2O2 (MNXM732620; chebi:16240), H2O2, charge 0, SMILES [H]OO[H]
- pyridoxamine 5'-phosphate (MNXM366; chebi:58451), C8H12N2O5P, charge -1, SMILES CC1=C(O)C(C[NH3+])=C(COP(=O)([O-])[O-])C=N1
- O2 (MNXM735438; chebi:15379), O2, charge 0, SMILES O=O
- H2O (WATER; mnx:WATER), H2O, charge 0, SMILES [H]O[H]

The same reaction in each source database:
- BiGG: Hydrogen peroxide + Ammonium + Pyridoxal 5'-phosphate = H2O H2O + O2 O2 + Pyridoxamine 5'-phosphate
- KEGG: Pyridoxamine phosphate + H2O + Oxygen <=> Pyridoxal phosphate + Ammonia + Hydrogen peroxide
- MetaCyc: dioxygen + H2O + pyridoxamine 5'-phosphate => ammonium + hydrogen peroxide + pyridoxal 5'-phosphate
- Rhea: pyridoxamine 5'-phosphate + O2 + H2O = pyridoxal 5'-phosphate + H2O2 + NH4(+)
- SABIO-RK: H2O + O2 + Pyridoxamine phosphate = NH3 + Pyridoxal phosphate + H2O2
- ModelSEED: H2O + O2 + Pyridoxamine phosphate = NH3 + Pyridoxal phosphate + H2O2
- VMH: Water + O2 + Pyridoxamine 5-phosphate => Hydrogen peroxide + Ammonium + Pyridoxal 5-phosphate

Names: Pyridoxamine 5'-phosphate oxidase; pyridoxamine-5'-phosphate:oxygen oxidoreductase (deaminating); Pyridoxamine-5'-phosphate:oxygen oxidoreductase (deaminating); PMP oxidase; PdxH; R00277; pyridoxal 5'-phosphate synthase; pyridoxamine 5'-phosphate oxidase; pyridoxamine phosphate oxidase; pyridoxamine-phosphate oxidase; pyridoxaminephosphate oxidase (EC 1.4.3.5: deaminating); pyridoxine (pyridoxamine) 5'-phosphate oxidase; pyridoxine (pyridoxamine)phosphate oxidase; pyridoxol-5'-phosphate:oxygen oxidoreductase (deaminating) (incorrect); PYAM5PO; PMPOXI-RXN; reac_564; 1.4.3.5 (plastidal); RXNBWI-15.d
EC numbers: 1.4.3.5 (pyridoxal 5'-phosphate synthase)
Source identifiers: BiGG PYAM5PO, KEGG R00277, MetaCyc PMPOXI-RXN, Rhea 15817, SABIO-RK 777, ModelSEED rxn00208, ModelSEED rxn30055, ModelSEED rxn30747, ModelSEED rxn31960, VMH PYAM5POr
MetaNetX MNXR103355
